Pathway figure: Proposed metabolic activation pathway of GS-6620
Paper: Metabolism and Pharmacokinetics of the Anti-Hepatitis C Virus Nucleotide Prodrug GS-6620. Eisuke Murakami, et al. Antimicrob Agents Chemother. 2014 Apr;58(4):1943-1951. PMC4023801, F2
Automatic matches of the figure's words to Homo sapiens gene names (unchecked): CES1, HINT1, CES2

Caption: Proposed metabolic activation pathway of GS-6620. The enzymes involved in the pathway are based on the results shown in . The primary intracellular activation pathway was proposed to proceed from GS-6620 to GS-465124, to metabolite X, and to GS-558272. The formation of metabolite B was not observed in our biochemical assays.
